Vacuolar transport in Komagataella pastoris
Subsystem of Irani2015 - Genome-scale metabolic model of P.pastoris N-glycosylation (BioModels BIOMD0000001096), a genome-scale metabolic model of Komagataella pastoris. It holds 26 reactions and 12 genes.

1. L-Histidine transport into the vacuole
   L-Histidine_C6H9N3O2 [cytosol] ⇌ L-Histidine_C6H9N3O2 [vacuole]
   Genes: (PAS_chr3_0519) or (PAS_chr1-3_0206) or (PAS_chr3_1201)

2. Glycerone vacuolar transport
   Glycerone_C3H6O3 [vacuole] ⇌ Glycerone_C3H6O3 [cytosol]

3. GTP vacuolar transport
   GTP_C10H16N5O14P3 [cytosol] ⇌ GTP_C10H16N5O14P3 [vacuole]

4. GTP vacuolar transport
   GTP_C10H16N5O14P3 [cytosol] + GDP_C10H15N5O11P2 [cytosol] ⇌ GTP_C10H16N5O14P3 [vacuole] + GDP_C10H15N5O11P2 [vacuole]

5. GTP vacuolar transport
   GTP_C10H16N5O14P3 [cytosol] ⇌ GTP_C10H16N5O14P3 [vacuole]

6. H2O vacuolar transport
   H2O_H2O [vacuole] ⇌ H2O_H2O [cytosol]

7. ADP vacuolar transport
   ADP_C10H15N5O10P2 [cytosol] + Orthophosphate_H3O4P [cytosol] + H+_H [cytosol] + ATP_C10H16N5O13P3 [vacuole] + H2O_H2O [vacuole] ⇌ ATP_C10H16N5O13P3 [cytosol] + H2O_H2O [cytosol] + ADP_C10H15N5O10P2 [vacuole] + Orthophosphate_H3O4P [vacuole] + H+_H [vacuole]
   Genes: (PAS_chr1-4_0423) or (PAS_chr4_0210)

8. Orthophosphate vacuolar transport
   Orthophosphate_H3O4P [vacuole] + H+_H [vacuole] ⇌ Orthophosphate_H3O4P [cytosol] + H+_H [cytosol]
   Genes: PAS_chr3_0495

9. L-Isoleucine vacuolar transport
   H+_H [vacuole] + L-Isoleucine_C6H13NO2 [vacuole] ⇌ H+_H [cytosol] + L-Isoleucine_C6H13NO2 [cytosol]
   Genes: (PAS_chr3_0295) or (PAS_chr2-2_0343) or (PAS_chr3_0226)

10. L-Cystine vacuolar transport
   H+_H [vacuole] + L-Cystine_C6H12N2O4S2 [vacuole] ⇌ H+_H [cytosol] + L-Cystine_C6H12N2O4S2 [cytosol]
   Genes: (PAS_chr3_0821) or (PAS_chr3_0226)

11. L-Leucine vacuolar transport
   H+_H [vacuole] + L-Leucine_C6H13NO2 [vacuole] ⇌ H+_H [cytosol] + L-Leucine_C6H13NO2 [cytosol]
   Genes: (PAS_chr3_0295) or (PAS_chr2-2_0343)

12. L-Lysine vacuolar transport
   L-Lysine_C6H14N2O2 [cytosol] + H+_H [vacuole] ⇌ H+_H [cytosol] + L-Lysine_C6H14N2O2 [vacuole]
   Genes: (PAS_chr3_0519) or (PAS_chr1-3_0206) or (PAS_chr3_1201)

13. L-Tyrosine vacuolar transport
   H+_H [vacuole] + L-Tyrosine_C9H11NO3 [vacuole] ⇌ H+_H [cytosol] + L-Tyrosine_C9H11NO3 [cytosol]
   Genes: (PAS_chr3_0519) or (PAS_chr3_0226) or (PAS_chr3_1201)

14. L-Tyrosine vacuolar transport
   L-Tyrosine_C9H11NO3 [cytosol] + H+_H [vacuole] ⇌ H+_H [cytosol] + L-Tyrosine_C9H11NO3 [vacuole]
   Genes: (PAS_chr3_0295) or (PAS_chr2-2_0343)

15. L-Arginine vacuolar transport
   L-Arginine_C6H14N4O2 [cytosol] + H+_H [vacuole] ⇌ H+_H [cytosol] + L-Arginine_C6H14N4O2 [vacuole]
   Genes: PAS_chr3_0519

16. L-Asparagine vacuolar transport
   H+_H [vacuole] + L-Asparagine_C4H8N2O3 [vacuole] ⇌ H+_H [cytosol] + L-Asparagine_C4H8N2O3 [cytosol]
   Genes: (PAS_chr3_0295) or (PAS_chr2-2_0343) or (PAS_chr3_0226)

17. L-Aspartate vacuolar transport
   H+_H [vacuole] + L-Aspartate_C4H7NO4 [vacuole] ⇌ H+_H [cytosol] + L-Aspartate_C4H7NO4 [cytosol]
   Genes: PAS_chr2-2_0160

18. L-Glutamine vacuolar transport
   H+_H [vacuole] + L-Glutamine_C5H10N2O3 [vacuole] ⇌ H+_H [cytosol] + L-Glutamine_C5H10N2O3 [cytosol]
   Genes: (PAS_chr3_0295) or (PAS_chr2-2_0343) or (PAS_chr3_0226) or (PAS_chr2-2_0160)

19. Gluthatione vacuolar transport
   ATP_C10H16N5O13P3 [vacuole] + H2O_H2O [vacuole] + Glutathione_C10H17N3O6S [cytosol] ⇌ ADP_C10H15N5O10P2 [vacuole] + Orthophosphate_H3O4P [vacuole] + H+_H [vacuole] + Glutathione_C10H17N3O6S [vacuole]
   Genes: PAS_chr1-4_0619

20. H2O vacuolar transport
   H2O_H2O [vacuole] ⇌ H2O_H2O [cytosol]

21. Phosphatidylserine vacuolar transport
   Phosphatidylserine_C8H12NO10PR2 [cytosol] ⇌ Phosphatidylserine_C8H12NO10PR2 [vacuole]

22. Phosphatidylethanolamine vacuolar transport
   Phosphatidylethanolamine_C7H12NO8PR2 [vacuole] ⇌ Phosphatidylethanolamine_C7H12NO8PR2 [cytosol]

23. Glycogen vacuolar transport
   Glycogen_C24H42O21 [cytosol] ⇌ Glycogen_C24H42O21 [vacuole]

24. Glycerone phosphate vacuolar transport
   Glycerone phosphate_C3H7O6P [cytosol] → Glycerone phosphate_C3H7O6P [vacuole]

25. CO2 vacuolar transport
   CO2_CO2 [cytosol] ⇌ CO2_CO2 [vacuole]

26. alpha-D-Glucose vacuolar transport
   alpha-D-Glucose_C6H12O6 [cytosol] ⇌ alpha-D-Glucose_C6H12O6 [vacuole]

Genes: PAS_chr3_0495, PAS_chr3_0519, PAS_chr1-3_0206, PAS_chr3_1201, PAS_chr3_0295, PAS_chr2-2_0343, PAS_chr3_0226, PAS_chr3_0821, PAS_chr1-4_0423, PAS_chr4_0210, PAS_chr2-2_0160, PAS_chr1-4_0619